ppm1kb (ZFIN:ZDB-GENE-050306-8)
GO-CAM causal activity model. Organism: Danio rerio.

Annotated activities:
- ppm1kb acts causally upstream of or within liver development [mutant phenotype: PMID 17374715]
- ppm1kb acts causally upstream of or within digestive tract development [mutant phenotype: PMID 17374715]
- ppm1kb acts causally upstream of or within pancreas development [mutant phenotype: PMID 17374715]
- ppm1kb acts causally upstream of or within negative regulation of apoptotic process [mutant phenotype: PMID 17374715]
- ppm1kb acts causally upstream of or within heart development [mutant phenotype: PMID 17374715]
- ppm1kb acts causally upstream of or within brain development [mutant phenotype: PMID 17374715]
- ppm1kb has protein serine/threonine phosphatase activity [sequence similarity: PMID 17374715]